# References for The Peptide-mediated Lipid Flip-Flop (PLFF) Family (TC 2.B.25)

LeBarron, J. and E. London. (2016). Effect of lipid composition and amino acid sequence upon transmembrane peptide-accelerated lipid transleaflet diffusion (flip-flop). Biochim. Biophys. Acta. 1858: 1812-1820.
Nakao, H. and M. Nakano. (2022). Flip-Flop Promotion Mechanisms by Model Transmembrane Peptides. Chem Pharm Bull (Tokyo) 70: 519-523.